Trifunctional enzyme subunit beta, mitochondrial (gene HADHB, UniProt O46629, BMDBP00365)

Organism: Bos taurus
Type: enzyme
EC: 2.3.1.16
General function: Lipid transport and metabolism

Associated metabolites
Acetyl-CoA

Pathways
Fatty acid beta-oxidation; Lipid metabolism